# retinal:oxygen oxidoreductase
KEGG reaction R02125

Equation
Retinal + Oxygen + H2O <=> Retinoate + Hydrogen peroxide

Compounds
  H2O (C00001, H2O)
  Oxygen (C00007, O2)
  Hydrogen peroxide (C00027, H2O2)
  Retinal (C00376, C20H28O)
  Retinoate (C00777, C20H28O2)

Substrate-product pairs
  Retinal / Retinoate (RC00218)
  Oxygen / Hydrogen peroxide (RC02755)

Pathways
  Retinol metabolism (map00830)
  Metabolic pathways (map01100)

Enzymes
  aldehyde oxidase (EC 1.2.3.1)

Orthologs
  aldehyde oxidase (AOX, K00157): human AOX1

Cross-references
  RHEA: 22523

References
  Graessler J and Fischer S. The dual substrate specificity of aldehyde oxidase 1 for retinal and acetaldehyde and its role in ABCA1 mediated efflux. Horm Metab Res 39:775-6 (2007) PMID:17992629
